GEM (Homo sapiens): relations recorded in PhosphoSitePlus

GEM has its phosphorylation controlled by PRKCZ [PMID 14701738, 17605761].